Schematic diagram summarizing cAMP-mediated signaling in NS-1 cells
Signaling through the neuropeptide GPCR PAC1 induces neuritogenesis via a single linear cAMP- and ERK-dependent pathway using a novel cAMP sensor. Andrew C. Emery, et al. FASEB J. 2012 Aug;26(8):3199-3211. PMC3405272, Figure 9

Schematic diagram summarizing cAMP-mediated signaling in NS-1 cells. Black arrows represent signaling pathway connections; green arrows represent pharmacological agents that serve as agonists or activators; red lines represent small molecule inhibitors. In light blue are 3 possible effectors of cAMP signaling in NS-1 cells, including the regulatory subunit of PKA (Reg), Epac, and the neuritogenic cAMP sensor. Diagram is not to scale, and components depicted are not necessarily placed in their actual cellular compartments.

Text mining of the figure suggests these Homo sapiens genes: PKIB, ADCY3, ADCY10, CREB5, ADCY4, PKIA, PRKACB, RAPGEF3, PRKACA, CREB3L1, ADCY8, ADCY9, MAP2K2, SLC25A3, PKIG, ADCY1, ADCY7, ADCY2, ATF1, CREB3L2, CREB3L3, PRKAR2A, PRKAR2B, ADCY5, CYP27A1, PRKACG, CREB3, CREB3L4, ADCY6, ATF2, PRKAR1A, CREM, PRKAR1B, CREB1
